Enzyme: thetin---homocysteine S-methyltransferase
EC 2.1.1.3
Class: Transferases > Transferring one-carbon groups > Methyltransferases
Systematic name: dimethylsulfonioacetate:L-homocysteine S-methyltransferase
Also called: dimethylthetin-homocysteine methyltransferase; thetin-homocysteine methylpherase

Reaction:
dimethylsulfonioacetate + L-homocysteine = (methylsulfanyl)acetate + L-methionine

Reactions in KEGG:
Dimethylsulfonioacetate + L-Homocysteine <=> S-Methylthioglycolate + L-Methionine + H+ (R04153)

Substrates:
dimethylsulfonioacetate; L-homocysteine

Products:
(methylsulfanyl)acetate; L-methionine

History:
EC 2.1.1.3 created 1961

References:
KLEE WA et al. The synthesis of methionine by enzymic transmethylation. VII. Existence of two separate homocysteine methylpherases on mammalian liver. Biochim Biophys Acta 54:157-64 (1961) PMID:14456704
MAW GA. Thetin-homocysteine transmethylase; a preliminary manometric study of the enzyme from rat liver. Biochem J 63:116-24 (1956) PMID:13315256
MAW GA. Thetin-homocysteine transmethylase; some further characteristics of the enzyme from rat liver. Biochem J 70:168-73 (1958) PMID:13584318
